EC 1.10.3.2: laccase (BRENDA) (part 15 of 24)
Reaction: 4 benzenediol +

Protein in Mycothermus thermophilus: studied in [Xu 2001]; isolated from locally prepared compost in the north of Tunisia [Ben Younes 2011]
Substrates and products in Mycothermus thermophilus: 2,2'-azinobis(3-ethylbenzothiazoline-6-sulfonic acid) + O2 -> ? [Xu 2001]; methyl syringate -> ? + H2O [Xu 2001]; 2,2'-azino-bis(3-ethylbenzthiazoline-6-sulfonic acid) + O2 -> ? [Ben Younes 2011]; 2,6-dimethoxyphenol + O2 -> ? [Ben Younes 2011]; 4 catechol + O2 -> 4 1,2-benzoquinone + 2 H2O [Ben Younes 2011]; guaiacol + O2 -> ? [Ben Younes 2011]; hydroquinone + O2 -> ? [Ben Younes 2011]; substrate specificity of purified enzyme, overview. No activity with ferulic acid [Ben Younes 2011]; pyrogallol + O2 -> ? [Ben Younes 2011]
Metals and ions in Mycothermus thermophilus: copper (1.8 gatom per mol) [Xu 2001]; laccase activity remains stable for 24 h against all the ions tested, i.e. Cu2+, Co2+, Pb2+, Ca2+, Cd2+, Mg2+, Mn2+, Fe2+, Ni2+, F-, Zn2+, and Li+, at 10-100 mM [Ben Younes 2011]
Inhibitors (-) in Mycothermus thermophilus: DTT [Ben Younes 2011]; EDTA [Ben Younes 2011]; Fe2+ (inhibits laccase activity completely at 10 mM) [Ben Younes 2011]; poor inhibition by NaF and NaBr [Ben Younes 2011]; NaN3 [Ben Younes 2011]; SDS [Ben Younes 2011]
KM in Mycothermus thermophilus: dependency on source of enzyme, pH, inhibition by F- [Xu 2001]; steady-state kinetics, overview [Ben Younes 2011]; 0.026 mM for 2,6-dimethoxyphenol (pH 5.0, 22-25°C) [Ben Younes 2011]; 0.036 mM for 2,2'-azino-bis(3-ethylbenzthiazoline-6-sulfonic acid) (pH 5.0, 22-25°C) [Ben Younes 2011]
kcat in Mycothermus thermophilus: 0.14 s-1 for 2,2'-azino-bis(3-ethylbenzthiazoline-6-sulfonic acid) (pH 5.0, 22-25°C) [Ben Younes 2011]; 0.35 s-1 for 2,6-dimethoxyphenol (pH 5.0, 22-25°C) [Ben Younes 2011]
kcat/KM in Mycothermus thermophilus: 1.375 mM-1 s-1 for 2,6-dimethoxyphenol (pH 5.0, 22-25°C) [Ben Younes 2011]; 5.05 mM-1 s-1 for 2,2'-azino-bis(3-ethylbenzthiazoline-6-sulfonic acid) (pH 5.0, 22-25°C) [Ben Younes 2011]
Specific activity in Mycothermus thermophilus: 139.4 µmol/min/mg (purified native enzyme, pH 5.0, 22-25°C) [Ben Younes 2011]
Localisation in Mycothermus thermophilus: extracellular [Ben Younes 2011]
Source tissue in Mycothermus thermophilus: mycelium [Ben Younes 2011]
Subunits in Mycothermus thermophilus: homotrimer (3 x 28000, SDS-PAGE) [Ben Younes 2011]
Molecular weight in Mycothermus thermophilus: 82000 Da (gel filtration) [Ben Younes 2011]
pH optimum in Mycothermus thermophilus: 5 (with substrates 2,2'-azino-bis(3-ethylbenzthiazoline-6-sulfonic acid) and 2,6-dimethoxyphenol) [Ben Younes 2011]; 6 (with substrates guaiacol and hydroquinone) [Ben Younes 2011]
Temperature optimum in Mycothermus thermophilus: 70 °C (with substrate 2,6-dimethoxyphenol) [Ben Younes 2011]; 80 °C (with substrate 2,2'-azino-bis(3-ethylbenzthiazoline-6-sulfonic acid)) [Ben Younes 2011]
Temperature range in Mycothermus thermophilus: 65-85 °C (activity range) [Ben Younes 2011]
Thermal stability in Mycothermus thermophilus: 70 °C (the purified native enzyme retains 50% of its activity after 120 min of incubation) [Ben Younes 2011]
Purification in Mycothermus thermophilus: native enzyme 8fold by two teps of anion exchange chromatography, and gel filtration to homogeneity [Ben Younes 2011]

Protein in Streptomyces viridochromogenes: J9S5G3 [Trubitsina 2015]
Substrates and products in Streptomyces viridochromogenes: 2,2'-azino-bis-(3-ethylbenzthiazoline-6-sulfonic acid) + O2 -> ? [Trubitsina 2015]; 2,6-dimethoxyphenol + O2 -> ? [Trubitsina 2015]; guaiacol + O2 -> ? [Trubitsina 2015]; K4[Fe(CN)6] + O2 -> ? [Trubitsina 2015]; phenolic compounds are oxidized in the presence of the enzyme under alkaline but not acidic conditions. Conversely, nonphenolic compounds are oxidized at acidic but not alkaline pH. The enzyme catalyses oxidation of nonphenolic compounds more efficiently than that of phenols. The two-domain laccase displays a cytochrome c oxidase activity and exhibits no ferroxidase activity [Trubitsina 2015]
Metals and ions in Streptomyces viridochromogenes: Cu2+ (copper-containing enzyme. Contains 4 atoms per molecule of the enzyme) [Trubitsina 2015]
Inhibitors (-) in Streptomyces viridochromogenes: EDTA [Trubitsina 2015]; the enzyme is resistant to specific inhibitors of copper-containing oxidases, such as NaN3 and NaF [Trubitsina 2015]
IC50 in Streptomyces viridochromogenes: 8 mM for EDTA (pH 8.5, temperature not specified in the publication) [Trubitsina 2015]; 14 mM for EDTA (pH 4.0, temperature not specified in the publication) [Trubitsina 2015]
KM in Streptomyces viridochromogenes: 0.3 mM for guaiacol (pH 8.5, temperature not specified in the publication) [Trubitsina 2015]; 0.38 mM for 2,6-dimethoxyphenol (pH 8.5, temperature not specified in the publication) [Trubitsina 2015]; 4.5 mM for 2,2'-azino-bis-(3-ethylbenzthiazoline-6-sulfonic acid) (pH 4.0, temperature not specified in the publication) [Trubitsina 2015]; 9.9 mM for K4[Fe(CN)6] (pH 4.0, temperature not specified in the publication) [Trubitsina 2015]
kcat in Streptomyces viridochromogenes: 0.2 s-1 for K4[Fe(CN)6] (pH 4.0, temperature not specified in the publication) [Trubitsina 2015]; 1.9 s-1 for 2,2'-azino-bis-(3-ethylbenzthiazoline-6-sulfonic acid) (pH 4.0, temperature not specified in the publication) [Trubitsina 2015]; 8 s-1 for guaiacol (pH 8.5, temperature not specified in the publication) [Trubitsina 2015]; 34.4 s-1 for 2,6-dimethoxyphenol (pH 8.5, temperature not specified in the publication) [Trubitsina 2015]
kcat/KM in Streptomyces viridochromogenes: 0.02 mM-1 s-1 for K4[Fe(CN)6] (pH 4.0, temperature not specified in the publication) [Trubitsina 2015]; 0.42 mM-1 s-1 for 2,2'-azino-bis-(3-ethylbenzthiazoline-6-sulfonic acid) (pH 4.0, temperature not specified in the publication) [Trubitsina 2015]; 26.6 mM-1 s-1 for guaiacol (pH 8.5, temperature not specified in the publication) [Trubitsina 2015]; 90.5 mM-1 s-1 for 2,6-dimethoxyphenol (pH 8.5, temperature not specified in the publication) [Trubitsina 2015]
Localisation in Streptomyces viridochromogenes: cytoplasm (the recombinant protein is found in the cytoplasmic fraction) [Trubitsina 2015]
Subunits in Streptomyces viridochromogenes: homotrimer (3 * 33900, calculated from sequence) [Trubitsina 2015]; homotrimer (3 * 39000, SDS-PAGE after boiling) [Trubitsina 2015]
Molecular weight in Streptomyces viridochromogenes: 88000-90000 Da (gel filtration) [Trubitsina 2015]
pH optimum in Streptomyces viridochromogenes: 3 (below, substrate: 2,2'-azino-bis-(3-ethylbenzthiazoline-6-sulfonic acid)) [Trubitsina 2015]; 8.5 (substrate: 2,6-dimethoxyphenol) [Trubitsina 2015]
pH range in Streptomyces viridochromogenes: phenolic compounds are oxidized in the presence of the enzyme under alkaline but not acidic conditions. Conversely, nonphenolic compounds are oxidized at acidic but not alkaline pH [Trubitsina 2015]
pH stability in Streptomyces viridochromogenes: 2 (20°C, 2 days, the enzyme retains about 30% residual activity) [Trubitsina 2015]; 3 (20°C, 2 days, the enzyme retains about 42% residual activity) [Trubitsina 2015]; 4 (20°C, 2 days, the enzyme retains about 65-60% residual activity) [Trubitsina 2015]; 5 (20°C, 2 days, the enzyme retains about 65-60% residual activity) [Trubitsina 2015]; 6-10 (20°C, 2 days, the enzyme retains about 70% residual activity) [Trubitsina 2015]
Storage in Streptomyces viridochromogenes: 20°C, 2 days, pH 6.0-10.0, the enzyme retains about 70% residual activity [Trubitsina 2015]
Crystal structure in Streptomyces viridochromogenes: hanging-drop vapour-diffusion method, X-ray quality crystals are generated and the structure is solved to a resolution of 2.4 A [Trubitsina 2015]
Cloning in Streptomyces viridochromogenes: overproduced in Escherichia coli [Trubitsina 2015]
Application in Streptomyces viridochromogenes: environmental protection (laccase can be efficiently used to decolorize synthetic dye and help in waste water treatment. The enzyme can also be considered as a candidate for treating industrial effluent containing malachite green) [Trubitsina 2015]

Protein in Agaricus sinodeliciosus: studied in [Hao 2021]
Substrates and products in Agaricus sinodeliciosus: 2,2'-azino-bis(3-ethylbenzothiazoline-6-sulfonic acid) + O2 -> ? [Hao 2021]; benzidine + O2 -> ? (22.53% of the activity with 2,2'-azino-bis(3-ethylbenzothiazoline-6-sulfonic acid)) [Hao 2021]; Eriochrome black T + O2 -> ? [Hao 2021]; Malachite Green + O2 -> ? [Hao 2021]; o-toluidine + O2 -> ? (42.53% of the activity with 2,2'-azino-bis(3-ethylbenzothiazoline-6-sulfonic acid)) [Hao 2021]
Metals and ions in Agaricus sinodeliciosus: Al3+ (1.25 mM, 1.2fold activation) [Hao 2021]; Ba2+ (1.25 mM, 1.2fold activation) [Hao 2021]; Ca2+ (1.25 mM, 1.1fold activation) [Hao 2021]; Cd2+ (1.25 mM, 1.2fold activation) [Hao 2021]; Cr2+ (1.25 mM, 1.2fold activation) [Hao 2021]; Cu2+ (1.25 mM, 1.3fold activation) [Hao 2021]; Fe3+ (1.25 mM, 1.3,fold activation) [Hao 2021]; K+ (1.25 mM, 1.2fold activation) [Hao 2021]; Mg2+ (1.25 mM, 1.2fold activation) [Hao 2021]; Na+ (1.25 mM, 1.2fold activation) [Hao 2021]; Pb2+ (1.25 mM, 1.2fold activation) [Hao 2021]; Zn2+ (1.25 mM, 1.2fold activation) [Hao 2021]
Inhibitors (-) in Agaricus sinodeliciosus: Al3+ (10 mM, 3% inhibition) [Hao 2021]; Ba2+ (10 mM, 16% inhibition) [Hao 2021]; Ca2+ (10 mM, 6% inhibition) [Hao 2021]; Cd2+ (10 mM, 81% inhibition) [Hao 2021]; Cr2+ (10 mM, 5% inhibition) [Hao 2021]; Cu2+ (10 mM, 4% inhibition) [Hao 2021]; Fe3+ (10 mM, 29% inhibition) [Hao 2021]; Hg2+ (10 mM, 79% inhibition) [Hao 2021]; K+ (10 mM, 26% inhibition) [Hao 2021]; Na+ (10 mM, 11% inhibition) [Hao 2021]; Pb2+ (10 mM, 9% inhibition) [Hao 2021]; Zn2+ (10 mM, 6% inhibition) [Hao 2021]
KM in Agaricus sinodeliciosus: 0.9 mM for 2,2'-azino-bis(3-ethylbenzothiazoline-6-sulfonic acid) (pH 4.5, 30°C) [Hao 2021]
Specific activity in Agaricus sinodeliciosus: 1610 µmol/min/mg (pH 4.5, 30°C) [Hao 2021]
Source tissue in Agaricus sinodeliciosus: fruit body [Hao 2021]
Subunits in Agaricus sinodeliciosus: monomer (1 * 65000, SDS-PAGE) [Hao 2021]
Molecular weight in Agaricus sinodeliciosus: 65000 Da (SDS-PAGE, gel filtration) [Hao 2021]
pH optimum in Agaricus sinodeliciosus: 5 [Hao 2021]
pH range in Agaricus sinodeliciosus: 3-6 (pH 3.0: about 60% of maximal activity, pH 6.0: about 55% of maximal activity) [Hao 2021]
Temperature optimum in Agaricus sinodeliciosus: 50 °C [Hao 2021]
Temperature range in Agaricus sinodeliciosus: 20-70 °C (20°C: about 60% of maximal activity, 70°C: about 50% of maximal activity) [Hao 2021]

Protein in Gelatoporia subvermispora: studied in [Salas 1995, Chmelova 2016]
Substrates and products in Gelatoporia subvermispora: 4 syringic acid + O2 -> 4 4-carboxy-2,6-dimethoxyphenoxyl + 2 H2O [Salas 1995]; caffeic acid + O2 -> ? [Salas 1995]; ferulic acid + O2 -> 3-(4-hydroxy-3-oxo-cyclohexa-1,5-dienyl)-acrylic acid + H2O [Salas 1995]; sinapic acid + O2 -> 3-(3,5-dimethoxy-4-oxo-cyclohexa-1,5-dienyl)-acrylic acid + H2O [Salas 1995]; 2,2-azino-bis-(3-ethylbenzthiazoline-6-sulfonic acid) + O2 -> ? [Chmelova 2016]; Bromocresol Purple + O2 -> ? (the enzyme efficiently decolorized triphenylmethane dyes such as Malachite Green (87.8%), Bromocresol Purple (71.6%), and Methyl Violet (68.1%) without redox mediator) [Chmelova 2016]; Malachite Green + O2 -> ? (the enzyme efficiently decolorized triphenylmethane dyes such as Malachite Green (87.8%), Bromocresol Purple (71.6%), and Methyl Violet (68.1%) without redox mediator) [Chmelova 2016]; Methyl Violet + O2 -> ? (the enzyme efficiently decolorized triphenylmethane dyes such as Malachite Green (87.8%), Bromocresol Purple (71.6%), and Methyl Violet (68.1%) without redox mediator) [Chmelova 2016]
Metals and ions in Gelatoporia subvermispora: Ba2+ (10 mM, 1.6fold activation) [Chmelova 2016]; Ca2+ (10 mM, 1.2fold activation) [Chmelova 2016]; Cu2+ (10 mM, 8.0fold activation) [Chmelova 2016]; Fe2+ (10 mM, 2.6fold activation) [Chmelova 2016]; Mg2+ (10 mM, 1.5fold activation) [Chmelova 2016]; Mn2+ (10 mM, 2.7fold activation) [Chmelova 2016]; Sn2+ (10 mM, 6.1fold activation) [Chmelova 2016]; Zn2+ (10 mM, 6.4fold activation) [Chmelova 2016]
Activators (+) in Gelatoporia subvermispora: EDTA (10 mM, 1.8fold activation) [Chmelova 2016]; SDS (1.6fold activation at 1 mM, 89% inhibition at 10 mM) [Chmelova 2016]
Inhibitors (-) in Gelatoporia subvermispora: K+ (1 mM, 4% inhibition, 10 mM, 15% inhibition) [Chmelova 2016]; Li+ (1 mM, 19% inhibition) [Chmelova 2016]; Na+ (1 mM, 4% inhibition) [Chmelova 2016]; SDS (1.6fold activation at 1 mM, 89% inhibition at 10 mM) [Chmelova 2016]
KM in Gelatoporia subvermispora: 0.011 mM for 2,2-azino-bis-(3-ethylbenzthiazoline-6-sulfonic acid) (22°C, pH 5.0) [Chmelova 2016]
Localisation in Gelatoporia subvermispora: extracellular [Chmelova 2016]
Subunits in Gelatoporia subvermispora: x * 79000, SDS-PAGE, isozyme pI 3.60 [Salas 1995]; monomer (1 * 45000, SDS-PAGE) [Chmelova 2016]
Molecular weight in Gelatoporia subvermispora: 79000 Da (x * 79000, SDS-PAGE, isozyme pI 3.60) [Salas 1995]; 45000 Da (SDS_PAGE) [Chmelova 2016]
pH optimum in Gelatoporia subvermispora: 2 [Chmelova 2016]
Temperature optimum in Gelatoporia subvermispora: 50 °C [Chmelova 2016]
Thermal stability in Gelatoporia subvermispora: 22 °C (50 h, about 55% loss of activity) [Chmelova 2016]; 30 °C (40 h, 70% loss of activity) [Chmelova 2016]; 40 °C (80 h, about 50% loss of activity) [Chmelova 2016]; 50 °C (20 h, 80% loss of activity) [Chmelova 2016]; 60 °C (unstable at) [Chmelova 2016]
Application in Gelatoporia subvermispora: degradation (degradation of synthetic dyes from wastewater using biological treatment) [Chmelova 2016]; environmental protection (degradation of synthetic dyes from wastewater using biological treatment) [Chmelova 2016]

Protein in Phlebia radiata: best enzyme induction by growth on malt extract, comparison of growth media [Arora 2002]; isolated from forest soil [Kaneko 2009]
Natural substrates and products in Phlebia radiata: melanin + O2 -> ? (the enzyme decolorizes fungal melanin from Alternaria alternata strain NBCR 31805 or black hyphae of Cladosporium sp. strain B-1, but not synthetic melanin, overview) [Kaneko 2009]
Substrates and products in Phlebia radiata: guaiacol + O2 -> ? + H2O [Arora 2002]; 2,2'-azino-bis(3-ethylbenzthiazoline-6-sulfonic acid) + O2 -> ? [Kaneko 2009]; 2,5-xylidine + O2 -> ? [Kaneko 2009]; 2,6-dimethoxyphenol + O2 -> ? [Kaneko 2009]; 2-ethoxyphenol + O2 -> ? [Kaneko 2009]; 3,4-dimethoxybenzyl alcohol + O2 -> ? [Kaneko 2009]; 4-aminophenol + O2 -> ? [Kaneko 2009]; 4-methoxyphenol + O2 -> ? [Kaneko 2009]; catechol + O2 -> ? [Kaneko 2009]; guaiacol + O2 -> ? [Kaneko 2009]; hydroquinone + O2 -> ? [Kaneko 2009]; L-tyrosine + O2 -> ? [Kaneko 2009]; melanin + O2 -> ? [Kaneko 2009]; the enzyme decolorizes fungal melanin and several other dye reagents, overview [Kaneko 2009]; p-cresol + O2 -> ? [Kaneko 2009]; pyrogallol + O2 -> ? [Kaneko 2009]; resorcinol + O2 -> ? [Kaneko 2009]; syringaldazine + O2 -> ? [Kaneko 2009]; vanillic acid + O2 -> ? [Kaneko 2009]
Metals and ions in Phlebia radiata: Cu2+ [Kaneko 2009]; the enzyme activity is not affected by 7 mM Mn2+ and 1 mM H2O2, and by 1 mM of Ag+, Ba2+, Ca2+, Mg2+, Zn2+, Co2+, Ni2+ or Cu2+ or by sulfhydryl or chelating reagents [Kaneko 2009]
Inhibitors (-) in Phlebia radiata: Fe2+ (complete inhibition at 1 mM) [Kaneko 2009]; Fe3+ (complete inhibition at 1 mM) [Kaneko 2009]; Hg2+ (strong inhibition at 1 mM) [Kaneko 2009]
Specific activity in Phlebia radiata: 2.5 µmol/min/mg (purified native enzyme) [Kaneko 2009]
Expression in Phlebia radiata: up-regulated (the enzyme expression is induced by 2-ethoxyphenol, 2,5-xylidine, 4-methoxyphenol and p-cresol, and by melanin produced in Cladosporium sp. strain B-1) [Kaneko 2009]
Localisation in Phlebia radiata: extracellular [Kaneko 2009]
Subunits in Phlebia radiata: monomer (1 x 61000 SDS-PAGE) [Kaneko 2009]
Molecular weight in Phlebia radiata: 60000 Da (gel filtration) [Kaneko 2009]
pH optimum in Phlebia radiata: 5 [Kaneko 2009]
Temperature optimum in Phlebia radiata: 70 °C [Kaneko 2009]
pH stability in Phlebia radiata: 4.5-7 (purified enzyme, 4°C, 24 h, stable) [Kaneko 2009]
Thermal stability in Phlebia radiata: 70 °C (purified enzyme, 10 min, 70% activity remaining) [Kaneko 2009]; 85 °C (purified enzyme, 10 min, inactivation) [Kaneko 2009]
Purification in Phlebia radiata: native extracellular enzyme 250fold to homogeneity by anion exchange chromatographies and gel filtration [Kaneko 2009]

Protein in Shigella dysenteriae: strain W202, a clinically isolated wild-type strain [Shao 2009]; studied in [Guan 2018]
Substrates and products in Shigella dysenteriae: 2,2'-azino-bis(3-ethylbenzthiazoline-6-sulfonic acid) + O2 -> ? [Shao 2009]
Metals and ions in Shigella dysenteriae: Cu2+ (stimulates the wild-type enzyme by 6% at 10 mM, 14.5% at 100 mM, required for activity) [Shao 2009]; copper (multicopper enzyme) [Guan 2018]
Inhibitors (-) in Shigella dysenteriae: EDTA (completely inhibited by 200 mM) [Shao 2009]; NaN3 (completely inhibited by 50 mM) [Shao 2009]; Pb2+ (inhibits 50% at 10 mM) [Shao 2009]; SDS (completely inhibited by 32 mM) [Shao 2009]; thiolglycolic acid (completely inhibited by 60 mM) [Shao 2009]; Zn2+ (inhibits 40% at 10 mM) [Shao 2009]
KM in Shigella dysenteriae: 0.086 mM for 2,2'-azino-bis(3-ethyl-benzothiazoline-6-sulfonic acid) (pH 4.0, 25°C, recombinant wild-type enzyme) [Shao 2009]; 0.112 mM for 2,2'-azino-bis(3-ethyl-benzothiazoline-6-sulfonic acid) (pH 4.0, 25°C, recombinant mutant WlacS) [Shao 2009]; 0.129 mM for 2,2'-azino-bis(3-ethyl-benzothiazoline-6-sulfonic acid) (pH 4.0, 25°C, recombinant mutant WlacD) [Shao 2009]
kcat in Shigella dysenteriae: 18.2 s-1 for 2,2'-azino-bis(3-ethyl-benzothiazoline-6-sulfonic acid) (pH 4.0, 25°C, recombinant wild-type enzyme) [Shao 2009]; 36.5 s-1 for 2,2'-azino-bis(3-ethyl-benzothiazoline-6-sulfonic acid) (pH 4.0, 25°C, recombinant mutant WlacS) [Shao 2009]; 50.9 s-1 for 2,2'-azino-bis(3-ethyl-benzothiazoline-6-sulfonic acid) (pH 4.0, 25°C, recombinant mutant WlacD) [Shao 2009]
Specific activity in Shigella dysenteriae: 24.4 µmol/min/mg (purified recombinant wild-type Wlac in presence of 100 mM Cu2+) [Shao 2009]; 52.9 µmol/min/mg (purified recombinant mutantWlacS in presence of 100 mM Cu2+) [Shao 2009]; 85.1 µmol/min/mg (purified recombinant mutantWlacD in presence of 100 mM Cu2+) [Shao 2009]
Variants in Shigella dysenteriae: E106F (site-directed mutagenesis with additional deletion of residues L351-G378, the mutant WlacD shows 3.5fold increased activity and enhanced thermal stability compared to the wild-type enzyme) [Shao 2009]; E106F (site-directed mutagenesis, the mutant WlacS shows 2.2fold increased activity compared to the wild-type enzyme) [Shao 2009]; E106F (mutation promotes both enzymatic activity and thermostability) [Guan 2018]
Molecular weight in Shigella dysenteriae: 107000 Da (recombinant mutant WlacD) [Shao 2009]; 110000 Da (recombinant wild-type enzyme and mutant WlacS) [Shao 2009]
pH optimum in Shigella dysenteriae: 2.5 [Shao 2009]
pH range in Shigella dysenteriae: 0.5-8 (activity range) [Shao 2009]
Temperature optimum in Shigella dysenteriae: 25 °C [Shao 2009]
pH stability in Shigella dysenteriae: 3 (4-25°C, 24 h, loss of 40% activity) [Shao 2009]; 7 (4-25°C, 24 h, stable) [Shao 2009]; 8 (4°C, 24 h, loss of 25% activity, at 25°C oss of 55% activity) [Shao 2009]
Thermal stability in Shigella dysenteriae: 25 °C (purified recombinant enzyme, stable) [Shao 2009]; 35 °C (purified recombinant enzyme, 2 h, loss of 30% activity) [Shao 2009]; 45 °C (purified recombinant enzyme, 1 h, loss of 30% activity) [Shao 2009]; 75 °C (purified recombinant enzyme, 5 min, loss of 90% activity) [Shao 2009]
Cloning in Shigella dysenteriae: expression in Escherichia coli as soluble intein fusion protein [Shao 2009]
Names used in Shigella dysenteriae: Wlac [Shao 2009]; Benzenediol:oxygen oxidoreductase [Guan 2018]

Protein in Ganoderma fornicatum: B5G555 (gene lac1) [Huang 2011]
Substrates and products in Ganoderma fornicatum: 2,2'-azino-bis(3-ethylbenzthiazoline-6-sulfonic acid) + O2 -> ? [Huang 2011]; 2,6-dimethoxyphenol + O2 -> ? [Huang 2011]; guaiacol + O2 -> ? [Huang 2011]
Inhibitors (-) in Ganoderma fornicatum: no inhibition by EDTA [Huang 2011]; Sodium azide (strong inhibition) [Huang 2011]; thioglycolic acid (strong inhibition) [Huang 2011]
KM in Ganoderma fornicatum: 0.104 mM for 2,2'-azino-bis(3-ethylbenzthiazoline-6-sulfonic acid) (recombinant enzyme, pH 3.0, 30°C) [Huang 2011]; 0.277 mM for 2,6-dimethoxyphenol (recombinant enzyme, pH 3.0, 30°C) [Huang 2011]; 1.263 mM for guaiacol (recombinant enzyme, pH 3.0, 30°C) [Huang 2011]
kcat in Ganoderma fornicatum: 5 s-1 for guaiacol (recombinant enzyme, pH 3.0, 30°C) [Huang 2011]; 38.5 s-1 for 2,6-dimethoxyphenol (recombinant enzyme, pH 3.0, 30°C) [Huang 2011]; 65.6 s-1 for 2,2'-azino-bis(3-ethylbenzthiazoline-6-sulfonic acid) (recombinant enzyme, pH 3.0, 30°C) [Huang 2011]
kcat/KM in Ganoderma fornicatum: 3.9 mM-1 s-1 for guaiacol (recombinant enzyme, pH 3.0, 30°C) [Huang 2011]; 140 mM-1 s-1 for 2,6-dimethoxyphenol (recombinant enzyme, pH 3.0, 30°C) [Huang 2011]; 630 mM-1 s-1 for 2,2'-azino-bis(3-ethylbenzthiazoline-6-sulfonic acid) (recombinant enzyme, pH 3.0, 30°C) [Huang 2011]
Specific activity in Ganoderma fornicatum: 59.27 µmol/min/mg (purified recombinant enzyme, pH 3.0, 30°C) [Huang 2011]
Post-translational modification in Ganoderma fornicatum: glycoprotein (deglycoslation with endoglycosylase H) [Huang 2011]
Subunits in Ganoderma fornicatum: x + 63700, glycosylated recombinant enzyme, SDS-PAGE, x * 54100, about, sequence calculation [Huang 2011]
Molecular weight in Ganoderma fornicatum: 54100 Da (x + 63700, glycosylated recombinant enzyme, SDS-PAGE, x * 54100, about, sequence calculation) [Huang 2011]
pH optimum in Ganoderma fornicatum: 2.5 (with substrate 2,2'-azino-bis(3-ethylbenzthiazoline-6-sulfonic acid)) [Huang 2011]; 3 (with substrates 2,6-dimethoxyphenol and guaiacol) [Huang 2011]
pH range in Ganoderma fornicatum: 2.5-5 (activity range) [Huang 2011]
Temperature optimum in Ganoderma fornicatum: 55 °C [Huang 2011]
Temperature range in Ganoderma fornicatum: 30-75 °C (activity range) [Huang 2011]
pI in Ganoderma fornicatum: 5.3 (sequence calculation) [Huang 2011]
pH stability in Ganoderma fornicatum: 2.5-10 (recombinant enzyme, rLac1 retains more than 80% of its activity in solutions within this range after a 24 h incubation at 25°C) [Huang 2011]
Thermal stability in Ganoderma fornicatum: 40-60 °C (recombinant enzyme, pH 5.0 for 9 h, stable) [Huang 2011]; 70 °C (recombinant enzyme, pH 5.0 for 9 h, loss of 80% activity) [Huang 2011]
Organic solvents in Ganoderma fornicatum: Acetone (rLac1 retains less than 20% activity in 50% v/v acetone after a 3 h incubation at 25°C) [Huang 2011]; acetonitril (rLac1 retains less than 20% activity in 50% v/v acetonitril after a 3 h incubation at 25°C) [Huang 2011]; dimethylformamide (rLac1 retains more than 80% activity in 50% v/v dimethylformamide after a 3 h incubation at 25°C) [Huang 2011]; DMSO (rLac1 retains more than 80% activity in 50% v/v DMSO after a 3 h incubation at 25°C) [Huang 2011]; Ethanol (rLac1 retains more than 80% activity in 50% v/v ethanol after a 3 h incubation at 25°C) [Huang 2011]; Methanol (rLac1 retains more than 80% activity in 50% v/v methanol after a 3 h incubation at 25°C) [Huang 2011]
Cloning in Ganoderma fornicatum: gene lac1, DNA and amino acid sequence determination and analysis, sequence comparisons, overexpression in Pichia pastoris and Escherichia coli strain DH5aalpha [Huang 2011]
Purification in Ganoderma fornicatum: recombinant enzyme 3.8fold by ulrafiltration, anion exchange chromatography, again ultrafiltration, and gel filtration [Huang 2011]
Names used in Ganoderma fornicatum: LAC1 [Huang 2011]

Protein in Cerrena sp. WR1: lcc3 (E7BLR0) (gene lcc3) [Chen 2012]
Natural substrates and products in Cerrena sp. WR1: 4 catechol + O2 -> 4 1,2-benzoquinone + 2 H2O [Chen 2012]
Substrates and products in Cerrena sp. WR1: 2 2,6-dimethoxyphenol + O2 -> ? [Chen 2012]; 4 2,2'-azino-bis(3-ethylbenzthiazoline-6-sulfonic acid) + O2 -> ? [Chen 2012]; 4 guaiacol + O2 -> ? [Chen 2012]; the enzyme efficiently performs dye decoloration of anthraquinone dye RBBR [Chen 2012]
KM in Cerrena sp. WR1: 0.0033 mM for 2,2'-azino-bis(3-ethylbenzthiazoline-6-sulfonic acid) (pH 3.0, 50°C) [Chen 2012]; 0.393 mM for 2,6-dimethoxyphenol (pH 3.0, 50°C) [Chen 2012]; 0.849 mM for guaiacol (pH 3.0, 50°C) [Chen 2012]; 0.881 mM for catechol (pH 3.0, 50°C) [Chen 2012]
kcat in Cerrena sp. WR1: 109.2 s-1 for 2,6-dimethoxyphenol (pH 3.0, 50°C) [Chen 2012]; 115.5 s-1 for catechol (pH 3.0, 50°C) [Chen 2012]; 147.9 s-1 for guaiacol (pH 3.0, 50°C) [Chen 2012]; 934.6 s-1 for 2,2'-azino-bis(3-ethylbenzthiazoline-6-sulfonic acid) (pH 3.0, 50°C) [Chen 2012]
Specific activity in Cerrena sp. WR1: 144.3 µmol/min/mg (specific activity of the crude laccase broth, pH 3.0, 50°C) [Chen 2012]
Function in Cerrena sp. WR1: evolution (the enzyme belongs to the blue multicopper oxidase superfamily) [Chen 2012]
Localisation in Cerrena sp. WR1: extracellular (the enzyme is secreted) [Chen 2012]
Post-translational modification in Cerrena sp. WR1: glycoprotein (laccase Lcc3 is N-linked glycosylated, deglycosylation by peptide N-glycosidase F, the enzyme contains six potential N-glycosylation sites, i.e. N35, N236, N272, N311, N453 and N489, with a conserved sequence of NxS/T, ire found in the deduced Lcc3 amino acid sequence) [Chen 2012]
Subunits in Cerrena sp. WR1: x * 64100, glycosylated enzyme, SDS-PAGE, x * 57500, deglycosylated enzyme, SDS-PAGE [Chen 2012]
Molecular weight in Cerrena sp. WR1: 57500 Da (x * 64100, glycosylated enzyme, SDS-PAGE, x * 57500, deglycosylated enzyme, SDS-PAGE) [Chen 2012]; 64100 Da (x * 64100, glycosylated enzyme, SDS-PAGE, x * 57500, deglycosylated enzyme, SDS-PAGE) [Chen 2012]
pH optimum in Cerrena sp. WR1: 3 (with substrate 2,2'-azino-bis(3-ethylbenzthiazoline-6-sulfonic acid)) [Chen 2012]; 3.5 (with substrate 2,6-dimethoxyphenol) [Chen 2012]; 4.5 (with substrate guaiacol) [Chen 2012]
Temperature optimum in Cerrena sp. WR1: 50 °C [Chen 2012]
pH stability in Cerrena sp. WR1: 3 (loss of 50% activity after 43 h, 25°C) [Chen 2012]; 4 (loss of 50% activity after 82 h, 25°C) [Chen 2012]; 5 (loss of 20% activity after 100 h, 25°C) [Chen 2012]; 6-10 (no loss of activity after 100 h, 25°C) [Chen 2012]
Thermal stability in Cerrena sp. WR1: 50 °C (Tm of Lcc3 is determined at 73.9°C and it shows a t1/2 of 120 min at 50°C) [Chen 2012]
Organic solvents in Cerrena sp. WR1: acetonitril (77.5% activity remaining after 14 days in 25%) [Chen 2012]; dimethyl sulfoxide (55.8% activity remaining after 14 days in 25%) [Chen 2012]; Ethanol (84.8% activity remaining after 14 days in 25%) [Chen 2012]; Methanol (74.6% activity remaining after 14 days in 25%) [Chen 2012]; N,N-dimethylformamide (81.2% activity remaining after 14 days in 25%) [Chen 2012]
Cloning in Cerrena sp. WR1: gene lcc3, DNA and amino acid sequence determination and analysis, phylogenetic analysis [Chen 2012]
Purification in Cerrena sp. WR1: native enzyme 24.9fold from strain WR1, by two steps of anion exchange chromatography to over 96% homogeneity [Chen 2012]
Names used in Cerrena sp. WR1: Lcc3 [Chen 2012]

Protein in Agrobacterium sp. S5-1: A0A0F6SIA9 [Si 2015]
Substrates and products in Agrobacterium sp. S5-1: 2,2'-azino-bis-(3-ethylbenzthiazoline-6-sulfonic acid) + O2 -> ? [Si 2015]
Metals and ions in Agrobacterium sp. S5-1: Cu2+ (activity is low in the absence of Cu2+, so 1 mM Cu2+ is added into the assay buffer) [Si 2015]
Inhibitors (-) in Agrobacterium sp. S5-1: Ba2+ (partially inhibits laccase activity) [Si 2015]; Co3+ (20 mM, weak inhibitory effect) [Si 2015]; dithiothreitol [Si 2015]; EDTA (5 mM or 20 mM, partially inhibits activity) [Si 2015]; Fe2+ (partially inhibits laccase activity) [Si 2015]; Fe3+ (partially inhibits laccase activity) [Si 2015]; Mn2+ even at 20 mM does not affect Atm activity [Si 2015]; Ni2+ (20 mM, weak inhibitory effect) [Si 2015]; SDS [Si 2015]; Sodium azide [Si 2015]; Zn2+ (partially inhibits laccase activity) [Si 2015]
KM in Agrobacterium sp. S5-1: 0.2308 mM for 2,2'-azino-bis-(3-ethylbenzthiazoline-6-sulfonic acid) (30°C, pH 4.5) [Si 2015]
kcat in Agrobacterium sp. S5-1: 32.8 s-1 for 2,2'-azino-bis-(3-ethylbenzthiazoline-6-sulfonic acid) (30°C, pH 4.5) [Si 2015]
kcat/KM in Agrobacterium sp. S5-1: 142.1 mM-1 s-1 for 2,2'-azino-bis-(3-ethylbenzthiazoline-6-sulfonic acid) (30°C, pH 4.5) [Si 2015]
Specific activity in Agrobacterium sp. S5-1: 185.4 µmol/min/mg (30°C, pH 4.5, substrate: 2,2'-azino-bis-(3-ethylbenzthiazoline-6-sulfonic acid)) [Si 2015]
pH optimum in Agrobacterium sp. S5-1: 4.5 [Si 2015]
pH range in Agrobacterium sp. S5-1: 2-6 (pH 2.0: about 30% of maximal activity, pH 6.0: about 30% of maximal activity) [Si 2015]
Temperature optimum in Agrobacterium sp. S5-1: 50 °C [Si 2015]
Temperature range in Agrobacterium sp. S5-1: 45-60 °C (45°C: about 20% of maximal activity, 60°C: about 25% of maximal activity) [Si 2015]
pH stability in Agrobacterium sp. S5-1: 2 (30°C, 40% of enzymatic activities after 1 h treatment) [Si 2015]; 9 (30°C, 5.5% of enzymatic activities after 1 h treatment) [Si 2015]
Thermal stability in Agrobacterium sp. S5-1: 40 °C (half-life time (t1/s): more than 12 h) [Si 2015]; 70 °C (half-life time (t1/s): 30 min) [Si 2015]; 80 °C (10 min, complete inactivation) [Si 2015]
Storage in Agrobacterium sp. S5-1: 4°C, accase retained more than 50% activity in the phosphate-buffered saline, stable for 1 week [Si 2015]; 4°C, in deionized water, stable for more than 20 days [Si 2015]
Organic solvents in Agrobacterium sp. S5-1: Acetone (10% v/v, 10°C, 1 h, 100% of activity remains) [Si 2015]; dimethyl sulfoxide (10% v/v, 10°C, 1 h, 72% of activity remains) [Si 2015]; Ethanol (10% v/v, 10°C, 1 h, 84% of activity remains) [Si 2015]; Methanol (10% v/v, 10°C, 1 h, 95% of activity remains) [Si 2015]
Cloning in Agrobacterium sp. S5-1: heterologously expressed in Escherichia coli [Si 2015]
Purification in Agrobacterium sp. S5-1: recombinant enzyme [Si 2015]
Application in Agrobacterium sp. S5-1: biofuel production (potential for bioconversion of lignin rich agricultural byproducts into animal feed and cellulosic ethanol. The enzyme effectively improves in vitro digestibility of maize straw) [Si 2015]; food industry (potential for bioconversion of lignin rich agricultural byproducts into animal feed and cellulosic ethanol. The enzyme effectively improves in vitro digestibility of maize straw) [Si 2015]
Names used in Agrobacterium sp. S5-1: ATM [Si 2015]

References:
[Xu 2001] Xu, F. Dioxygen reactivity of laccase: dependence on laccase source, pH, and anion inhibition (2001), Appl. Biochem. Biotechnol., 95, 125-133.
[Salas 1995] Salas, C.; Lobos, S.; Larrain, J.; Salas, L.; Cullen, D.; Vicuna, R. Properties of laccase isoenzymes produced by the basidiomycete Ceriporiopsis subvermispora (1995), Biotechnol. Appl. Biochem., 21, 323-333.
[Arora 2002] Arora, D.S.; Rampal, P. Laccase production by some Phlebia species (2002), J. Basic Microbiol., 42, 295-301.
[Kaneko 2009] Kaneko, S.; Cheng, M.; Murai, H.; Takenaka, S.; Murakami, S.; Aoki, K. Purification and characterization of an extracellular laccase from Phlebia radiata strain BP-11-2 that decolorizes fungal melanin (2009), Biosci. Biotechnol. Biochem., 73, 939-942.
[Shao 2009] Shao, X.; Gao, Y.; Jiang, M.; Li, L. Deletion and site-directed mutagenesis of laccase from Shigella dysenteriae results in enhanced enzymatic activity and thermostability (2009), Enzyme Microb. Technol., 44, 274-280.
[Ben Younes 2011] Ben Younes, S.; Sayadi, S. Purification and characterization of a novel trimeric and thermotolerant laccase produced from the ascomycete Scytalidium thermophilum strain (2011), J. Mol. Catal. B, 73, 35-42.
[Huang 2011] Huang, W.; Tai, R.; Hseu, R.; Huang, C. Overexpression and characterization of a thermostable, pH-stable and organic solvent-tolerant Ganoderma fornicatum laccase in Pichia pastoris (2011), Process Biochem., 46, 1469-1474.
[Chen 2012] Chen, S.C.; Wu, P.H.; Su, Y.C.; Wen, T.N.; Wei, Y.S.; Wang, N.C.; Hsu, C.A.; Wang, A.H.; Shyur, L.F. Biochemical characterization of a novel laccase from the basidiomycete fungus Cerrena sp. WR1 (2012), Protein Eng. Des. Sel., 25, 761-769.
[Trubitsina 2015] Trubitsina, L.I.; Tishchenko, S.V.; Gabdulkhakov, A.G.; Lisov, A.V.; Zakharova, M.V.; Leontievsky, A.A. Structural and functional characterization of two-domain laccase from Streptomyces viridochromogenes (2015), Biochimie, 112, 151-159 .
[Chmelova 2016] Chmelova, D.; Ondrejovic, M. Purification and characterization of extracellular laccase produced by Ceriporiopsis subvermispora and decolorization of triphenylmethane dyes (2016), J. Basic Microbiol., 56, 1173-1182 .
[Si 2015] Si, W.; Wu, Z.; Wang, L.; Yang, M.; Zhao, X. Enzymological characterization of atm, the first laccase from Agrobacterium sp. S5-1, with the ability to enhance in vitro digestibility of maize Straw (2015), PLoS ONE, 10, e0128204 .
[Hao 2021] Hao, J.; Zhang, W.; Wang, H.; Ziya, N.; Luo, Y.; Jia, P.; Zhang, G.; Ng, T. Purification and properties of a laccase from the mushroom Agaricus sinodeliciosus (2021), Biotechnol. Appl. Biochem., 68, 297-306 .
[Guan 2018] Guan, Z.B.; Luo, Q.; Wang, H.R.; Chen, Y.; Liao, X.R. Bacterial laccases promising biological green tools for industrial applications (2018), Cell. Mol. Life Sci., 75, 3569-3592 .